2-2-N-linked-Glycan (cpd36282) in ModelSEED biochemistry

formula C54H89N6O37R2, charge 1; SMILES *[NH2+][C@@H](CC(=O)N[C@@H]1O[C@H](CO)[C@@H](O[C@@H]2O[C@H](CO)[C@@H](O[C@@H]3O[C@H](CO[C@H]4O[C@H](CO)[C@@H](O)[C@H](O)[C@@H]4O[C@@H]4O[C@H](CO)[C@@H](O)[C@H](O)[C@H]4NC(C)=O)[C@@H](O)[C@H](O[C@H]4O[C@H](CO)[C@@H](O)[C@H](O)[C@@H]4O[C@@H]4O[C@H](CO)[C@@H](O)[C@H](O)[C@H]4NC(C)=O)[C@@H]3O)[C@H](O)[C@H]2NC(C)=O)[C@H](O)[C@H]1NC(C)=O)C(*)=O

Synonyms: (GlcNAc)4 (Man)3 (Asn)1; 2,2 N-linked glycan; Man3(GlcNAc)4-[protein]; N(4)-{2-acetamido-2-deoxy-beta-D-glucopyranosyl-(1->2)-alpha-D-mannopyranosyl-(1->3)-[2-acetamido-2-deoxy-beta-D-glucopyranosyl-(1->2)-alpha-D-mannopyranosyl-(1->6)]-beta-D-mannopyranosyl-(1->4)-2-acetamido-2-deoxy-beta-D-glucopyranosyl-(1->4)-2-acetamido-2-deoxy-beta-D-glucopyranosyl}-L-asparagine residue; N(4)-{beta-D-GlcNAc-(1->2)-alpha-D-Man-(1->3)-[beta-D-GlcNAc-(1->2)-alpha-D-Man-(1->6)]-beta-D-Man-(1->4)-beta-D-GlcNAcl-(1->4)-beta-D-GlcNAc}-L-Asn residue; a {beta-D-GlcNAc-(1->2)-alpha-D-Man-(1->3)-[beta-D-GlcNAc-(1->2)-alpha-D-Man-(1->6)]-beta-D-Man-(1->4)-beta-D-GlcNAc-(1->4)-beta-D-GlcNAc}-N-Asn-[protein]; {N-acetyl-beta-D-glucosaminyl-(1,2)-alpha-D-mannosyl-(1,3)-[N-acetyl-beta-D-glucosaminyl-(1,2)-alpha-D-mannosyl-(1,6)]-beta-D-mannosyl-(1,4)-N-acetyl-beta-D-glucosaminyl-(1,4)-N-acetyl-beta-D-glucosaminyl}-N-Asn-[protein]

MetaCyc 2-2-N-linked-Glycan; ChEBI 60651

Consumed in:
- UDP-xylose + 2-2-N-linked-Glycan <=> UDP + H+ + GnGnX-GP (rxn41278, EC 2.4.2.38)
- GDP-beta-L-fucose + 2-2-N-linked-Glycan <=> GDP + H+ + N4-{N-acetyl-beta-D-glucosaminyl-(1,2)-alpha-D-mannosyl-(1,3)-[N-acetyl-beta-D-glucosaminyl-(1,2)-alpha-D-mannosyl-(1,6)]-beta-D-mannosyl-(1,4)-N-acetyl-beta-D-glucosaminyl-(1,4)-[alpha-L-fucosyl-(1,6)]-N-acetyl-beta-D-glucosaminyl}asparagine (rxn42886, EC 2.4.1.68)
- UDP-N-acetylglucosamine + 2-2-N-linked-Glycan <=> UDP + H+ + 24-2-N-linked-Glycan (rxn44803, EC 2.4.1.145)
- GDP-beta-L-fucose + 2-2-N-linked-Glycan <=> GDP + H+ + N(4)-{N-acetyl-beta-D-glucosaminyl-(1,2)-alpha-D-mannosyl-(1,3)-[N-acetyl-beta-D-glucosaminyl-(1,2)-alpha-D-mannosyl-(1,6)]-beta-D-mannosyl-(1,4)-N-acetyl-beta-D-glucosaminyl-(1,4)-[alpha-L-fucosyl-(1,3)]-N-acetyl-beta-D-glucosaminyl}asparagine (rxn46642)
- UDP-N-acetylglucosamine + 2-2-N-linked-Glycan <=> UDP + H+ + 2-4-2-N-linked-Glycan (rxn48086, EC 2.4.1.144)